The Lactacin X (Lactacin X) Family (TC 1.C.26)
==============================================

Transporter Classification Database family. Class 1: Channels/Pores; subclass 1.C: Pore-Forming Toxins (Proteins and Peptides). Superfamily: X Bacterial Bacteriocin (BB) Superfamily.

Many organisms synthesize proteins (or peptides) which are degraded to relatively small hydrophobic or amphipathic, bioactive peptides. These peptides exhibit antibiotic, fungicidal, virucidal, hemolytic and/or tumoricidal activities by interacting with membranes and forming transmembrane channels that allow the free flow of electrolytes, metabolites and water across the phospholipid bilayers. Most of these peptides appear to function in biological warfare. There are many designations given to these bioactive peptides. They include the magainins, cecropins, melittins, defensins, bacteriocidins, etc. The proteins in each family within this functional superfamily are homologous, but they exhibit little or no significant sequence similarity with members of the other families. Thus, each family may have evolved independently. However, certain common structural features observed between members of distinct families suggest that at least some of these families share a common ancestry.

The generalized transport reaction catalyzed by channel-forming amphipathic peptides is:

Small solutes, electrolytes and water (in) small solutes, electrolytes and water (out).

Bacteriocins are bacterially produced peptide antibiotics with the ability to kill a limited range of bacteria, usually but not always those that are closely related to the producer bacterium. Many of them exhibit structural features typical of members of the eukaryotic channel-forming amphipathic peptides. That is, they are usually synthesized as small precursor proteins or peptides which are processed with proteolytic elimination of their N-terminal leader sequences, and the resultant mature peptides form one, two or more putative amphipathic transmembrane α-helical spanners (TMSs). For those with two TMSs, a characteristic hinge region that separates the two putative transmembrane segments is usually observed. A similar structural arrangement occurs in the two-TMS Cecropin A proteins (TC #1.C.17).

Many bacteriocins are encoded in operons that also encode an immunity protein and an ABC transport system (TC #3.A.1) with a protease domain at the N-terminus. The ABC systems export the bacteriocins while the protease domains cleave the N-terminal leader sequence. A few bacteriocins are exported by the type II general secretory pathway rather than by ABC-type export systems. In some cases, expression of the bacteriocin-encoding operon is induced by a bacteriocin-like peptide which acts in conjunction with a two component sensor kinase-response regulator to effect induction.

Class II non lanthionine-containing heat-stable bacteriocins are small membrane active peptides of less than 10 kDa characterized by a Gly-Gly-1 Xaa+1 processing site in the bacteriocin precursor, processed by the protease domain linked to the ABC-type bacteriocin export permease (e.g., TC #3.A.1.42.2). The mature bacteriocins are predicted to form amphipathic helices with varying amounts of hydrophobicity. Subgroups in Class II bacteriocins include:

IIb, Poration complexes requiring two peptides for activity.

Many bacteriocins have been identified in addition to those tabulated in the TC system, but those listed are among the best characterized, with respect to evidence for channel formation in target bacterial membranes. Class III and IV bacteriocins (Klaenhammer, 1993) are large heat-labile proteins that function by mechanisms unrelated to those of the bacteriocins listed here.